Organism: Acinetobacter baylyi (strain ATCC 33305 / BD413 / ADP1)

Sub-pathway: 5-amino-1-(5-phospho-D-ribosyl)imidazole-4-carboxamide from 5-amino-1-(5-phospho-D-ribosyl)imidazole-4-carboxylate
Step 1 of 2: Phosphoribosylaminoimidazole-succinocarboxamide synthase, gene purC (ACIAD3587), UniProt Q6F6U0, EC 6.3.2.6
  5-amino-1-(5-phospho-D-ribosyl)imidazole-4-carboxylate + L-aspartate + ATP = (2S)-2-[5-amino-1-(5-phospho-beta-D-ribosyl)imidazole-4-carboxamido]succinate + ADP + phosphate + 2 H(+) [RHEA:22628]
  Evidence for the pathway: by sequence model

Sub-pathway: N(2)-formyl-N(1)-(5-phospho-D-ribosyl)glycinamide from N(1)-(5-phospho-D-ribosyl)glycinamide (formate route)
Step 1 of 1: Formate-dependent phosphoribosylglycinamide formyltransferase, gene purT (ACIAD2078), UniProt Q6FAM6, EC 6.3.1.21
  N(1)-(5-phospho-beta-D-ribosyl)glycinamide + formate + ATP => N(2)-formyl-N(1)-(5-phospho-beta-D-ribosyl)glycinamide + ADP + phosphate + H(+) [RHEA:24829]
  Function: Involved in the de novo purine biosynthesis. Catalyzes the transfer of formate to 5-phospho-ribosyl-glycinamide (GAR), producing 5-phospho-ribosyl-N-formylglycinamide (FGAR). Formate is provided by PurU via hydrolysis of 10-formyl-tetrahydrofolate.
  Evidence for the pathway: by sequence model

Sub-pathway: 5-amino-1-(5-phospho-D-ribosyl)imidazole from N(2)-formyl-N(1)-(5-phospho-D-ribosyl)glycinamide
Step 2 of 2: Phosphoribosylformylglycinamidine cyclo-ligase, gene purM (ACIAD2634), UniProt Q6F973, EC 6.3.3.1
  2-formamido-N(1)-(5-O-phospho-beta-D-ribosyl)acetamidine + ATP = 5-amino-1-(5-phospho-beta-D-ribosyl)imidazole + ADP + phosphate + H(+) [RHEA:23032]
  Location: Cytoplasm
  Evidence for the pathway: by sequence model

Pathway: IMP biosynthesis via de novo pathway (purine metabolism) in Acinetobacter baylyi (strain ATCC 33305 / BD413 / ADP1).
